MNXR134566: reaction in the MetaNetX namespace

Reaction: FAD (MNXM1364149) + styrene (MNXM732935) + O2 (MNXM735438) + NADPH (MNXM738702) = (S)-styrene oxide (MNXM2034) + NADP(+) (MNXM5) + H2O (WATER)
Not balanced or not checked.
EC numbers: 1.14.13.-

The same reaction in each source database:
- ModelSEED rxn03784: NADPH + O2 + FAD + H+ + Styrene = H2O + NADP + Styrene oxide
